3-oxooctacosanyol-CoA + NADPH + H(+) = (3R)-hydroxyoctacosanoyl-CoA + NADP(+)
Rhea reaction RHEA:39219

Participants:
- 3-oxooctacosanyol-CoA [3-oxo-octacosanoyl-CoA(4−)]: CHEBI:73976; formula C49H84N7O18P3S, charge -4; SMILES CCCCCCCCCCCCCCCCCCCCCCCCCC(=O)CC(=O)SCCNC(=O)CCNC(=O)[C@H](O)C(C)(C)COP(=O)([O-])OP(=O)([O-])OC[C@H]1O[C@@H](n2cnc3c(N)ncnc32)[C@H](O)[C@@H]1OP(=O)([O-])[O-]
- NADPH [NADPH(4−)]: CHEBI:57783; formula C21H26N7O17P3, charge -4; SMILES NC(=O)C1=CN([C@@H]2O[C@H](COP(=O)([O-])OP(=O)([O-])OC[C@H]3O[C@@H](n4cnc5c(N)ncnc54)[C@H](OP(=O)([O-])[O-])[C@@H]3O)[C@@H](O)[C@H]2O)C=CC1
- H(+) [hydron]: CHEBI:15378; formula H, charge 1; SMILES [H+]
- (3R)-hydroxyoctacosanoyl-CoA [(R)-3-hydroxyoctacosanoyl-CoA(4−)]: CHEBI:76382; formula C49H86N7O18P3S, charge -4; SMILES CCCCCCCCCCCCCCCCCCCCCCCCC[C@@H](O)CC(=O)SCCNC(=O)CCNC(=O)[C@H](O)C(C)(C)COP(=O)([O-])OP(=O)([O-])OC[C@H]1O[C@@H](n2cnc3c(N)ncnc32)[C@H](O)[C@@H]1OP(=O)([O-])[O-]
- NADP(+) [NADP(3−)]: CHEBI:58349; formula C21H25N7O17P3, charge -3; SMILES NC(=O)c1ccc[n+]([C@@H]2O[C@H](COP(=O)([O-])OP(=O)([O-])OC[C@H]3O[C@@H](n4cnc5c(N)ncnc54)[C@H](OP(=O)([O-])[O-])[C@@H]3O)[C@@H](O)[C@H]2O)c1
Reaction SMILES (left to right): CCCCCCCCCCCCCCCCCCCCCCCCCC(=O)CC(=O)SCCNC(=O)CCNC(=O)[C@H](O)C(C)(C)COP(=O)([O-])OP(=O)([O-])OC[C@H]1O[C@@H](N2C=NC3=C2N=CN=C3N)[C@H](O)[C@@H]1OP(=O)([O-])[O-].NC(=O)C1=CN([C@@H]2O[C@H](COP(=O)([O-])OP(=O)([O-])OC[C@H]3O[C@@H](N4C=NC5=C4N=CN=C5N)[C@H](OP(=O)([O-])[O-])[C@@H]3O)[C@@H](O)[C@H]2O)C=CC1.[H+]>>CCCCCCCCCCCCCCCCCCCCCCCCC[C@@H](O)CC(=O)SCCNC(=O)CCNC(=O)[C@H](O)C(C)(C)COP(=O)([O-])OP(=O)([O-])OC[C@H]1O[C@@H](N2C=NC3=C2N=CN=C3N)[C@H](O)[C@@H]1OP(=O)([O-])[O-].NC(=O)C1=CC=C[N+]([C@@H]2O[C@H](COP(=O)([O-])OP(=O)([O-])OC[C@H]3O[C@@H](N4C=NC5=C4N=CN=C5N)[C@H](OP(=O)([O-])[O-])[C@@H]3O)[C@@H](O)[C@H]2O)=C1
Status: approved, chemically balanced.
Gene Ontology function: GO:0018454 acetoacetyl-CoA reductase activity
Specific form of: a very-long-chain (3R)-3-hydroxyacyl-CoA + NADP(+) = a very-long-chain 3-oxoacyl-CoA + NADPH + H(+) (RHEA:48680)

Literature: PMID:12482854
